sensor/response regulator hybrid (gacS, PA0928); also called lemA

Organism: Pseudomonas aeruginosa PAO1
Location: Cytoplasmic Membrane
General function: positive regulation of cell motility, positive regulation of secondary metabolite biosynthetic process, phosphorelay signal transduction system, phosphorylation, signal transduction
Specific function: phosphorelay sensor kinase activity, transferase activity, transferring phosphorus-containing groups, signal transducer activity

Gene Ontology:
Component: integral component of membrane
Function: phosphorelay sensor kinase activity; transferase activity, transferring phosphorus-containing groups; signal transducer activity
Process: positive regulation of cell motility; positive regulation of secondary metabolite biosynthetic process; phosphorelay signal transduction system; phosphorylation; signal transduction